an N-acyl-sphinga-4E,14Z-dienine (cpd37982) in ModelSEED biochemistry

formula C19H34NO3R, charge 0; SMILES *C(=O)N[C@@H](CO)[C@H](O)/C=C/CCCCCCCC/C=C\CCC

Synonyms: N-acyl-(4E,14Z)-sphinga-4,14-dienine; N-acyl-4E,14Z-sphingadienine

ChEBI 139573

Formed in:
- O2 + 2 H+ + an N-acylsphing-4-enine + 2 Fe(II)-[cytochrome b5] <=> 2 H2O + an N-acyl-sphinga-4E,14Z-dienine + 2 Fe(III)-[cytochrome b5] (rxn55564)
- C26-CoA + sphinga-4E,14Z-dienine <=> CoA + H+ + an N-acyl-sphinga-4E,14Z-dienine (rxn55568)